Pathway figure: Proposed signaling mechanisms underlying the protective effects of mood stabilizing drugs against experimental stroke
Paper: Beneficial effects of mood stabilizers lithium, valproate and lamotrigine in experimental stroke models. Zhi-fei Wang, et al. Acta Pharmacol Sin. 2011 Dec;32(12):1433-1445. PMC4010202, Figure 2
Automatic matches of the figure's words to Homo sapiens gene names (unchecked): SP1, CXCR4, BDNF, MSC

Caption: An overview of the proposed signaling mechanisms underlying the protective effects of mood stabilizing drugs against experimental stroke. Lithium, VPA and lamotrigine inhibit glutamate excitotoxicity-induced neuronal apoptosis by different mechanisms. Lithium inhibits stroke-induced NMDA receptor overactivation by decreasing NR2 subunit tyrosine phosphorylation. This suppresses excitotoxicity-induced activation of either calpain or p38, JNK and subsequently AP-1 to block neuronal apoptosis. VPA suppresses glutamate excitotoxicity via regulation of gene expression, among other mechanisms. As a VGSC blocker, lamotrigine attenuates stroke-induced VGSC malfunction, prevents extracellular glutamate overflow, and consequently mitigates excitotoxicity and apoptosis. Lithium and VPA inhibit GSK-3 and HDACs, respectively, to transcriptionally regulate various downstream neuroprotective and neurotrophic factors, as well as to enhance mesenchymal stem cell migration. Bcl-2, an antiapoptotic factor, is upregulated by lithium and VPA under experimental stroke conditions. Expression of the neuroprotective molecule HSP70 is enhanced by lithium and VPA through HSF-1 and Sp1 activation, respectively. HSP70 is also proposed to exert anti-inflammatory effects by inhibiting NF-κB activity. VPA attenuates BBB disruption by downregulating MMP-9 via NF-κB inhibition and preventing tight junction protein degradation shortly after ischemia. Long-term VPA treatment potentiates post-ischemic angiogenesis through upregulating VEGF and MMP-9 expression. Lithium also enhances VEGF and MMP-9 expression following long-term treatment. BDNF is activated by lithium and VPA, and the BDNF-TrkB signaling pathway is essential for enhancing post-ischemic neurogenesis and functional recovery. HAT: histone acetyltransferase; TJ: tight junctions; lines with solid arrows represent stimulatory effects; lines with flattened ends represent inhibitory effects; A: acetylated Lys residues of histone-tail proteins.
